RHEA:57300: an N(2)-(1-hydroxy-2-oxopropyl)-2'-deoxyguanosine in DNA + H2O = a 2'-deoxyguanosine in DNA + lactate + H(+)

Participants:
- an N(2)-(1-hydroxy-2-oxopropyl)-2'-deoxyguanosine in DNA: GENERIC:14856; reactive part N(2)-(1-hydroxy-2-oxopropyl)-dGMP residue (CHEBI:141578)
- H2O [water]: CHEBI:15377; formula H2O, charge 0; SMILES O
- a 2'-deoxyguanosine in DNA: GENERIC:11367; reactive part dGMP residue (CHEBI:85445)
- lactate: CHEBI:24996; formula C3H5O3, charge -1; SMILES CC(O)C(=O)[O-]
- H(+) [hydron]: CHEBI:15378; formula H, charge 1; SMILES [H+]
Reaction SMILES (left to right): *O[C@H]1C[C@H](N2C=NC3=C2N=C(NC(O)C(C)=O)NC3=O)O[C@@H]1COP(*)(=O)[O-].[H]O[H]>>*O[C@H]1C[C@H](N2C=NC3=C2N=C(N)NC3=O)O[C@@H]1COP(*)(=O)[O-].CC(O)C(=O)[O-].[H+]
Status: approved, chemically balanced.

Enzymes curated in Swiss-Prot (52 proteins, 50 organisms):
- Homo sapiens (Human): PARK7, Parkinson disease protein 7 (Q99497; experimental; PMID:28596309)
- Bos taurus (Bovine): PARK7, Parkinson disease protein 7 homolog (Q5E946; by similarity)
- Chlorocebus aethiops (Green monkey) (Cercopithecus aethiops): PARK7, Parkinson disease protein 7 homolog (Q95LI9; by similarity)
- Danio rerio (Zebrafish) (Brachydanio rerio): park7, Parkinson disease protein 7 homolog (Q5XJ36; by similarity)
- Escherichia coli (strain 55989 / EAEC): hchA, Protein/nucleic acid deglycase HchA (B7L8Y4; by sequence model)
- Escherichia coli (strain ATCC 8739 / DSM 1576 / NBRC 3972 / NCIMB 8545 / WDCM 00012 / Crooks): hchA, Protein/nucleic acid deglycase HchA (B1IZU5; by sequence model)
- Escherichia coli (strain K12 / DH10B): hchA, Protein/nucleic acid deglycase HchA (B1X6B7; by sequence model)
- Escherichia coli (strain K12 / MC4100 / BW2952): hchA, Protein/nucleic acid deglycase HchA (C4ZQN7; by sequence model)
- Escherichia coli (strain K12): hchA, Protein/nucleic acid deglycase 1 (P31658; curator inference; PMID:28596309); yhbO, Protein/nucleic acid deglycase 2 (P45470; curator inference; PMID:28596309); yajL, Protein/nucleic acid deglycase 3 (Q46948; curator inference; PMID:28596309)
- Escherichia coli (strain SE11): hchA, Protein/nucleic acid deglycase HchA (B6I112; by sequence model)
- Escherichia coli (strain SMS-3-5 / SECEC): hchA, Protein/nucleic acid deglycase HchA (B1LQP2; by sequence model)
- Escherichia coli (strain UTI89 / UPEC): hchA, Protein/nucleic acid deglycase HchA (Q1RAH5; by sequence model)
- Escherichia coli O139:H28 (strain E24377A / ETEC): hchA, Protein/nucleic acid deglycase HchA (A7ZN88; by sequence model)
- Escherichia coli O157:H7: hchA, Protein/nucleic acid deglycase HchA (Q8XB78; by sequence model)
- Escherichia coli O157:H7 (strain EC4115 / EHEC): hchA, Protein/nucleic acid deglycase HchA (B5YSJ3; by sequence model)
- Escherichia coli O17:K52:H18 (strain UMN026 / ExPEC): hchA, Protein/nucleic acid deglycase HchA (B7NBV8; by sequence model)
- Escherichia coli O1:K1 / APEC: hchA, Protein/nucleic acid deglycase HchA (A1ACB2; by sequence model)
- Escherichia coli O45:K1 (strain S88 / ExPEC): hchA, Protein/nucleic acid deglycase HchA (B7MCM0; by sequence model)
- Escherichia coli O6:H1 (strain CFT073 / ATCC 700928 / UPEC): hchA, Protein/nucleic acid deglycase HchA (P59331; by sequence model)
- Escherichia coli O6:K15:H31 (strain 536 / UPEC): hchA, Protein/nucleic acid deglycase HchA (Q0TGM8; by sequence model)
- Escherichia coli O7:K1 (strain IAI39 / ExPEC): hchA, Protein/nucleic acid deglycase HchA (B7NRB5; by sequence model)
- Escherichia coli O8 (strain IAI1): hchA, Protein/nucleic acid deglycase HchA (B7M3A5; by sequence model)
- Escherichia coli O81 (strain ED1a): hchA, Protein/nucleic acid deglycase HchA (B7MWF3; by sequence model)
- Escherichia coli O9:H4 (strain HS): hchA, Protein/nucleic acid deglycase HchA (A8A1G6; by sequence model)
- Gallus gallus (Chicken): PARK7, Protein/nucleic acid deglycase DJ-1 (Q8UW59; by similarity)
- Mesocricetus auratus (Golden hamster): PARK7, Parkinson disease protein 7 homolog (Q7TQ35; by similarity)
- Mus musculus (Mouse): Park7, Parkinson disease protein 7 homolog (Q99LX0; by similarity)
- Pseudomonas aeruginosa (strain ATCC 15692 / DSM 22644 / CIP 104116 / JCM 14847 / LMG 12228 / 1C / PRS 101 / PAO1): hchA, Protein/nucleic acid deglycase HchA (Q9I4K0; by sequence model)
- Pseudomonas aeruginosa (strain LESB58): hchA, Protein/nucleic acid deglycase HchA (B7UX51; by sequence model)
- Pseudomonas aeruginosa (strain UCBPP-PA14): hchA, Protein/nucleic acid deglycase HchA (Q02IV5; by sequence model)
- Rattus norvegicus (Rat): Park7, Parkinson disease protein 7 homolog (O88767; by similarity)
- Salmonella typhimurium (strain LT2 / SGSC1412 / ATCC 700720): yajL, Protein/nucleic acid deglycase YajL (P55880; by similarity)
- Shigella boydii serotype 18 (strain CDC 3083-94 / BS512): hchA, Protein/nucleic acid deglycase HchA (B2TWL8; by sequence model)
- Shigella flexneri: hchA, Protein/nucleic acid deglycase HchA (P59332; by sequence model)
- Shigella flexneri serotype 5b (strain 8401): hchA, Protein/nucleic acid deglycase HchA (Q0T3G3; by sequence model)
- Shigella sonnei (strain Ss046): hchA, Protein/nucleic acid deglycase HchA (Q3Z0M5; by sequence model)
- Staphylococcus aureus (strain COL): hchA, Protein/nucleic acid deglycase HchA (Q5HIC4; by sequence model)
- Staphylococcus aureus (strain JH1): hchA, Protein/nucleic acid deglycase HchA (A6TZ28; by sequence model)
- Staphylococcus aureus (strain JH9): hchA, Protein/nucleic acid deglycase HchA (A5IQA5; by sequence model)
- Staphylococcus aureus (strain MRSA252): hchA, Protein/nucleic acid deglycase HchA (Q6GJB7; by sequence model)
- Staphylococcus aureus (strain MSSA476): hchA, Protein/nucleic acid deglycase HchA (Q6GBT6; by sequence model)
- Staphylococcus aureus (strain MW2): hchA, Protein/nucleic acid deglycase HchA (Q8NXY2; by sequence model)
- Staphylococcus aureus (strain Mu3 / ATCC 700698): hchA, Protein/nucleic acid deglycase HchA (A7WYY0; by sequence model)
- Staphylococcus aureus (strain Mu50 / ATCC 700699): hchA, Protein/nucleic acid deglycase HchA (P64312; by sequence model)
- Staphylococcus aureus (strain N315): hchA, Protein/nucleic acid deglycase HchA (P64313; by sequence model)
- Staphylococcus aureus (strain NCTC 8325 / PS 47): hchA, Protein/nucleic acid deglycase HchA (Q2G0M7; by sequence model)
- Staphylococcus aureus (strain Newman): hchA, Protein/nucleic acid deglycase HchA (A6QEK3; by sequence model)
- Staphylococcus aureus (strain USA300 / TCH1516): hchA, Protein/nucleic acid deglycase HchA (A8YZP8; by sequence model)
- Staphylococcus aureus (strain USA300): hchA, Protein/nucleic acid deglycase HchA (Q2FJ89; by sequence model)
- Staphylococcus aureus (strain bovine RF122 / ET3-1): hchA, Protein/nucleic acid deglycase HchA (Q2YSB0; by sequence model)

Literature: PMID:23334546, PMID:28596309
